Curated chemical-gene interactions, Comparative Toxicogenomics Database
Organism: Homo sapiens

The compound results in decreased phosphorylation of protein:
- AKT1, RPS6 (PMID 22885370)

Interactions in context:
- [the compound co-treated with 2-(1H-indazol-4-yl)-6-(4-methanesulfonylpiperazin-1-ylmethyl)-4-morpholin-4-ylthieno(3,2-d)pyrimidine] results in decreased phosphorylation of EIF4EBP1 protein (PMID 22415236)
- [the compound co-treated with AZD 6244] results in decreased phosphorylation of EIF4EBP1 protein (PMID 22415236)
- [the compound co-treated with mirdametinib] results in decreased phosphorylation of EIF4EBP1 protein (PMID 22415236)
- the compound inhibits the reaction [dactolisib results in decreased phosphorylation of EIF4EBP1 protein] (PMID 22415236)
- [the compound co-treated with 2-(1H-indazol-4-yl)-6-(4-methanesulfonylpiperazin-1-ylmethyl)-4-morpholin-4-ylthieno(3,2-d)pyrimidine] results in decreased phosphorylation of RPS6 protein (PMID 22415236)

Effects on cell and tissue processes:
- the compound inhibits the reaction [A2M protein modified form results in increased cell population proliferation], in Prostate, Cell Line, Tumor (PMID 25720493)
- the compound inhibits the reaction [INS protein results in increased cell population proliferation], in Prostate, Cell Line, Tumor (PMID 25720493)
- the compound inhibits the reaction [INS protein results in increased cholesterol biosynthetic process], in Prostate, Cell Line, Tumor (PMID 25720493)
- the compound inhibits the reaction [A2M protein modified form results in increased cholesterol metabolic process], in Prostate, Cell Line, Tumor (PMID 25720493)
- the compound inhibits the reaction [INS1 protein results in increased cholesterol metabolic process], in Prostate, Cell Line, Tumor (PMID 25720493)
- the compound inhibits the reaction [A2M protein modified form results in increased DNA biosynthetic process], in Prostate, Cell Line, Tumor (PMID 25720493)
- the compound inhibits the reaction [INS protein results in increased DNA biosynthetic process], in Prostate, Cell Line, Tumor (PMID 25720493)
- the compound inhibits the reaction [A2M protein modified form results in increased lipid biosynthetic process], in Prostate, Cell Line, Tumor (PMID 25720493)
- the compound inhibits the reaction [INS protein results in increased lipid biosynthetic process], in Prostate, Cell Line, Tumor (PMID 25720493)
- the compound inhibits the reaction [A2M protein modified form results in increased phosphatidylcholine biosynthetic process], in Prostate, Cell Line, Tumor (PMID 25720493)
- the compound inhibits the reaction [INS protein results in increased phosphatidylcholine biosynthetic process], in Prostate, Cell Line, Tumor (PMID 25720493)
- the compound inhibits the reaction [A2M protein modified form results in increased translation], in Prostate, Cell Line, Tumor (PMID 25720493)
- the compound inhibits the reaction [INS protein results in increased translation], in Prostate, Cell Line, Tumor (PMID 25720493)
- the compound inhibits the reaction [A2M protein modified form results in increased triglyceride biosynthetic process], in Prostate, Cell Line, Tumor (PMID 25720493)
- the compound inhibits the reaction [INS protein results in increased triglyceride biosynthetic process], in Prostate, Cell Line, Tumor (PMID 25720493)

Compound: Ku 0063794 (MeSH C541932)
